UMP biosynthesis via de novo pathway in Pseudomonas entomophila (strain DSM 28517 / CCUG 61470 / CECT 7985 / L48)

Class: Pyrimidine metabolism

Sub-pathway: (S)-dihydroorotate from bicarbonate
Step 2 of 3: Aspartate carbamoyltransferase catalytic subunit, gene pyrB (PSEEN5061), UniProt Q1I3U2, EC 2.1.3.2
  carbamoyl phosphate + L-aspartate = N-carbamoyl-L-aspartate + phosphate + H(+) [RHEA:20013]
  Function: Catalyzes the condensation of carbamoyl phosphate and aspartate to form carbamoyl aspartate and inorganic phosphate, the committed step in the de novo pyrimidine nucleotide biosynthesis pathway.
  Evidence for the pathway: by sequence model
Step 3 of 3: Dihydroorotase, gene pyrC (PSEEN1208), UniProt Q1IE05, EC 3.5.2.3
  (S)-dihydroorotate + H2O = N-carbamoyl-L-aspartate + H(+) [RHEA:24296]
  Cofactors: Zn(2+)
  Function: Catalyzes the reversible cyclization of carbamoyl aspartate to dihydroorotate.
  Evidence for the pathway: by sequence model

Sub-pathway: orotate from (S)-dihydroorotate (quinone route)
Step 1 of 1: Dihydroorotate dehydrogenase (quinone), gene pyrD (PSEEN1755), UniProt Q1ICL4, EC 1.3.5.2
  (S)-dihydroorotate + a quinone = orotate + a quinol [RHEA:30187]
  Cofactors: FMN
  Location: Cell membrane; Peripheral membrane protein
  Function: Catalyzes the conversion of dihydroorotate to orotate with quinone as electron acceptor.
  Evidence for the pathway: by sequence model

Sub-pathway: UMP from orotate
Step 1 of 2: Orotate phosphoribosyltransferase, gene pyrE (PSEEN5436), UniProt Q1I2T8, EC 2.4.2.10
  orotidine 5'-phosphate + diphosphate = orotate + 5-phospho-alpha-D-ribose 1-diphosphate [RHEA:10380]
  Cofactors: Mg(2+)
  Function: Catalyzes the transfer of a ribosyl phosphate group from 5-phosphoribose 1-diphosphate to orotate, leading to the formation of orotidine monophosphate (OMP).
  Evidence for the pathway: by sequence model
Step 2 of 2: Orotidine 5'-phosphate decarboxylase, gene pyrF (PSEEN1510), UniProt Q1ID82, EC 4.1.1.23
  orotidine 5'-phosphate + H(+) = UMP + CO2 [RHEA:11596]
  Evidence for the pathway: by sequence model
